# Ornithine biosynthesis, glutamate => ornithine
KEGG module M00028
Class: Pathway modules > Amino acid metabolism > Arginine and proline metabolism

Reaction steps:
(1) L-Glutamate => N-Acetyl-L-glutamate. Acetyl-CoA + L-Glutamate <=> CoA + N-Acetyl-L-glutamate (R00259, EC 2.3.1.1); catalysed by amino-acid N-acetyltransferase (ARG2, K00618), amino-acid N-acetyltransferase (argA, K00619), glutamate N-acetyltransferase / amino-acid N-acetyltransferase (argJ, K00620), argininosuccinate lyase / amino-acid N-acetyltransferase (argHA, K14681), amino-acid N-acetyltransferase (argAB, K14682), N-acetylglutamate synthase (argO, K22477), bifunctional N-acetylglutamate synthase/kinase (K22478). Genes: budding yeast ARG2, ARG7; Arabidopsis AT2G37500, NAGS1, NAGS2; E. coli argA.
(2) N-Acetyl-L-glutamate => N-Acetyl-L-glutamate 5-phosphate. ATP + N-Acetyl-L-glutamate <=> ADP + N-Acetyl-L-glutamate 5-phosphate (R02649, EC 2.7.2.8); catalysed by acetylglutamate kinase (argB, K00930), N-acetyl-gamma-glutamyl-phosphate reductase / acetylglutamate kinase (ARG56, K12659), bifunctional N-acetylglutamate synthase/kinase (K22478). Genes: budding yeast ARG56; Arabidopsis NAGK; E. coli argB.
(3) N-Acetyl-L-glutamate 5-phosphate => N-Acetyl-L-glutamate 5-semialdehyde. N-Acetyl-L-glutamate 5-semialdehyde + Orthophosphate + NADP+ <=> N-Acetyl-L-glutamate 5-phosphate + NADPH + H+ (R03443, EC 1.2.1.38); catalysed by N-acetyl-gamma-glutamyl-phosphate reductase (argC, K00145), N-acetyl-gamma-glutamyl-phosphate reductase / acetylglutamate kinase (ARG56, K12659). Genes: budding yeast ARG56; Arabidopsis AT2G19940; E. coli argC.
(4) N-Acetyl-L-glutamate 5-semialdehyde => N-Acetylornithine. N-Acetylornithine + 2-Oxoglutarate <=> N-Acetyl-L-glutamate 5-semialdehyde + L-Glutamate (R02283, EC 2.6.1.11); catalysed by acetylornithine aminotransferase (argD, K00818), acetylornithine/N-succinyldiaminopimelate aminotransferase (argD, K00821). Genes: budding yeast ARG8; Arabidopsis WIN1; E. coli argD.
(5) N-Acetylornithine => L-Ornithine. N-Acetylornithine + H2O <=> Acetate + L-Ornithine (R00669, EC 3.5.1.14, 3.5.1.16); catalysed by acetylornithine deacetylase (argE, K01438), aminoacylase (ACY1, K14677). Genes: human ABHD14A-ACY1, ACY1; Arabidopsis AT4G17830, AT1G44180, AT1G44820, AQI; E. coli argE. Alternatively: N-Acetylornithine + L-Glutamate <=> L-Ornithine + N-Acetyl-L-glutamate (R02282, EC 2.3.1.35); catalysed by glutamate N-acetyltransferase / amino-acid N-acetyltransferase (argJ, K00620). Genes: budding yeast ARG7; Arabidopsis AT2G37500.

Required orthologs, block by block:
(1) amino-acid N-acetyltransferase (ARG2, K00618) or amino-acid N-acetyltransferase (argA, K00619) or argininosuccinate lyase / amino-acid N-acetyltransferase (argHA, K14681) or amino-acid N-acetyltransferase (argAB, K14682) or glutamate N-acetyltransferase / amino-acid N-acetyltransferase (argJ, K00620) or N-acetylglutamate synthase (argO, K22477) or bifunctional N-acetylglutamate synthase/kinase (K22478)
(2) [acetylglutamate kinase (argB, K00930) or bifunctional N-acetylglutamate synthase/kinase (K22478)], then [N-acetyl-gamma-glutamyl-phosphate reductase (argC, K00145) or N-acetyl-gamma-glutamyl-phosphate reductase / acetylglutamate kinase (ARG56, K12659)]
(3) acetylornithine aminotransferase (argD, K00818) or acetylornithine/N-succinyldiaminopimelate aminotransferase (argD, K00821)
(4) acetylornithine deacetylase (argE, K01438) or aminoacylase (ACY1, K14677) or glutamate N-acetyltransferase / amino-acid N-acetyltransferase (argJ, K00620)

Logical definition:
(K00618,K00619,K14681,K14682,K00620,K22477,K22478) ((K00930,K22478) K00145,K12659) (K00818,K00821) (K01438,K14677,K00620)

Organisms with the complete set:
  6855 genomes: Bacteria 6408, Plants 171, Archaea 138, Fungi 134, Protists 3, Animals 1
  Including Saccharomyces cerevisiae (budding yeast), Arabidopsis thaliana (thale cress), Escherichia coli K-12 MG1655, Bacillus subtilis subsp. subtilis 168

Pathways:
  Arginine biosynthesis (map00220)
  Metabolic pathways (map01100)
  2-Oxocarboxylic acid metabolism (map01210)
  Biosynthesis of amino acids (map01230)

Reaction modules:
  RM002  Carboxyl to amino conversion using protective N-acetyl group (basic amino acid synthesis)
